Clinical Proteomics Identifies Urinary CD14 as a Potential Biomarker for Diagnosis of Stable Coronary Artery Disease
Clinical Proteomics Identifies Urinary CD14 as a Potential Biomarker for Diagnosis of Stable Coronary Artery Disease. Min-Yi Lee, et al. PLoS One. 2015;10(2):e0117169. PMC4323104, Figure 7

The networks of these identified proteins mapping to the canonical pathways from Ingenuity Pathways Analysis (IPA, Ingenuity Systems) library were employed for the analysis of protein molecules with up- and down-regulation between normal and diseased patients. These identified up- and down-regulated proteins displayed in red and green, respectively and with different shapes to indicate different functions were classified to build the derived signaling networks. The gray arrows with solid and dashed lines indicate the direct and indirect interrelationships, respectively between molecules. Proteins, which were not in our identified category but present in canonical pathway database based on their functional annotation, were displayed in white color and recruited to establish the possible molecular interaction. All drawn arrows were cited and supported by at least one reference from the literature, textbooks, or canonical information stored in the Ingenuity Knowledge Base.

Candidate Homo sapiens genes, from OCR of the figure and alias matching: SERPINA1, GLIPR2, VASN, CMTM8, ASAH1, AZGP1, GLB1, LGALS8, F2, CDH1, APOH, DNM2, CD14, SLC9A1, HAS3, PIK3CG, FUCA1, PKN2, CSE1L, CD59
